MNXR178735: TRANS-RXNAVI-26433.ce.brachyexp.CPD-11607_CPD-11607

Reaction: beta-D-galactosyl-(1->4)-L-rhamnose (MNXM5070) [side 1] = beta-D-galactosyl-(1->4)-L-rhamnose (MNXM5070) [side 2]
Mass and charge balanced. Transport between compartments.
Compounds:
- beta-D-galactosyl-(1->4)-L-rhamnose (MNXM5070; metacycM:CPD-11607), C12H22O10, charge 0, SMILES C[C@@H]1O[C@@H](O)[C@H](O)[C@H](O)[C@H]1O[C@@H]1O[C@H](CO)[C@H](O)[C@H](O)[C@H]1O

The same reaction in each source database:
- ModelSEED rxn29399 (TRANS-RXNAVI-26433.ce.brachyexp.CPD-11607_CPD-11607): beta-D-Galactosyl-(1->4)-L-rhamnose [outside] = beta-D-Galactosyl-(1->4)-L-rhamnose [inside]
